Pathway figure: Summary of the mechanistic findings presented in this paper
Paper: Monoketone analogs of curcumin, a new class of Fanconi anemia pathway inhibitors. Igor Landais, et al. Mol Cancer. 2009;8:133-133. PMC2807854, Figure 8
Text mining of the figure suggests these Homo sapiens genes: CHUK, IKBKG, IKBKB, FANCD2, NFKBIA, ATM

Caption: Summary of the mechanistic findings presented in this paper. The ATM and FA pathways (white boxes/arrows) are two DNA damage response pathways that display synthetic lethal relationship. Inhibition of the FA pathway may therefore be used as a targeted therapy to selectively kill ATM-deficient tumors. Several enzymatic complexes have been proposed to modulate the FA pathway (light grey boxes). Monitoring the effect of the compounds used in this study (dark grey boxes) toward those enzymatic activities suggests that (i) in contrast with cell-based assays, the proteasome is not required for FA pathway activation in Xenopus extracts, (ii) in contrast with curcumin, EF24 is a weak proteasome inhibitor, (iii) EF24 does not inhibit the FA pathway through disruption of the core complex, and (iv) curcumin, EF24 and BMS-345541 might inhibit the FA pathway through inhibition of IKK.
